Pathway figure: Citrate cycle (TCA cycle) pathway of filefish upon Cd exposure
Paper: Mechanisms of Gills Response to Cadmium Exposure in Greenfin Horse-Faced Filefish (Thamnaconus septentrionalis): Oxidative Stress, Immune Response, and Energy Metabolism. Xuanxuan Zhang, et al. Animals (Basel). 2024 Feb;14(4). PMC10886137, F7
Automatic matches of the figure's words to Homo sapiens gene names (unchecked): SDHD, SDHB, SDHA, MDH2, PDHB, DLAT

Caption: Citrate cycle (TCA cycle) pathway of filefish upon Cd exposure. Note: ACO: aconitase, IDH1: isocitrate dehydrogenase 1, OGDH: oxidative glutarate dehydrogenase, SCS: succinyl-CoA synthetase, SDH(A/B/C/D): succinate dehydrogenase, fumC: fumarateC, MDH: malate dehydrogenase, PDH(A/B): pyruvate dehydrogenase, DLAT: dihydrolipoamide S-acetyltransferase
